Mucronine B
KEGG compound C10010

[Properties]
Formula: C28H36N4O4
Exact mass: 492.2737
Mol weight: 492.61

[Cross-references]
CAS: 38840-26-5
PubChem: 12196
ChEBI: 7013
KNApSAcK: C00002005
J-GLOBAL: J2.771.482J
